One subsystem of OptFlux repository model iCce806, a genome-scale metabolic model of an organism that the file does not name: 5 reactions and 5 genes.

1. UDP N acetylmuramoyl L alanine synthetase, EC 6.3.2.8
   L Alanine + ATP + UDP N acetylmuramate → ADP + H+ + Phosphate + UDP N acetylmuramoyl L alanine  (cytosol)
   Genes: cce_2373

2. UDP N acetylmuramoyl L alanyl D glutamate synthetase, EC 6.3.2.9
   ATP + D Glutamate + UDP N acetylmuramoyl L alanine → ADP + H+ + Phosphate + UDP N acetylmuramoyl L alanyl D glutamate  (cytosol)
   Genes: cce_0240

3. undecaprenyl_diphosphatase, EC 3.6.1.27
   H2O + Undecaprenyl diphosphate → H+ + Phosphate + Undecaprenyl phosphate  (cytosol)
   Genes: cce_0440

4. phospho N acetylmuramoyl pentapeptide transferase meso 2 6 diaminopimelate, EC 2.7.8.13
   Undecaprenyl phosphate + UDP N acetylmuramoyl L alanyl D glutamyl meso 2 6 diaminopimeloyl D alanyl D alanine → Undecaprenyl diphospho N acetylmuramoyl L alanyl D glutamyl meso 2 6 diaminopimeloyl D alanyl D alanine + UMP  (cytosol)
   Genes: cce_0912

5. UDP N acetylglucosamine N acetylmuramyl pentapeptidepyrophosphoryl undecaprenol N acetylglucosamine transferase
   UDP N acetyl D glucosamine + Undecaprenyl diphospho N acetylmuramoyl L alanyl D glutamyl meso 2 6 diaminopimeloyl D alanyl D alanine → H+ + Undecaprenyl diphospho N acetylmuramoyl N acetylglucosamine L alanyl D glutamyl meso 2 6 diaminopimeloyl D alanyl D alanine + UDP  (cytosol)
   Genes: cce_1284

Genes: cce_0912, cce_1284, cce_0240, cce_2373, cce_0440

Subsystem: Peptidoglycan Biosynthesis